Inositol 1,4-bisphosphate (cpd00898) in ModelSEED biochemistry

formula C6H10O12P2, charge -4, mass 338.0; SMILES O=P([O-])([O-])O[C@H]1[C@H](O)[C@@H](O)[C@H](OP(=O)([O-])[O-])[C@@H](O)[C@H]1O; InChIKey PELZSPZCXGTUMR-RTPHHQFDSA-J

Synonyms: 1D-myo-Inositol 1,4-bisphosphate; 1D-myo-inositol 1,4-bis(phosphate); 1D-myo-inositol 1,4-bisphosphate; 1D-myo-inositol 1,4-bisphosphate tetraanion; myo-inositol (1,4)-bisphosphate; D-myo-inositol (1,4)-bisphosphate; D-myo-Inositol 1,4-bisphosphate; I(1,4)P2

KEGG C01220; MetaCyc INOSITOL-1-4-BISPHOSPHATE; ChEBI 58282; BiGG mi14p

Formed in:
- H2O + Ins(1,4,5)P3 <=> Phosphate + Inositol 1,4-bisphosphate (rxn02435, EC 3.1.3.56, 3.1.3.56-)
- H2O + CPD-1108 <=> H+ + Inositol 1,4-bisphosphate + 1,2-Diacyl-sn-glycerol (rxn23591, EC 3.1.4.11)
Consumed in:
- H2O + Inositol 1,4-bisphosphate => Phosphate + Inositol 4-phosphate (rxn02434, EC 3.1.3.57)